4alpha-carboxy-4beta-methyl-5alpha-cholest-8-en-3beta-ol + NADP(+) = 4alpha-methyl-5alpha-cholest-8-en-3-one + CO2 + NADPH
Rhea reaction RHEA:46828

Participants:
- 4alpha-carboxy-4beta-methyl-5alpha-cholest-8-en-3beta-ol [3β-hydroxy-4β-methyl-5α-cholest-8-ene-4α-carboxylate]: CHEBI:87047; formula C29H47O3, charge -1; SMILES CC(C)CCC[C@@H](C)[C@H]1CC[C@H]2C3=C(CC[C@]12C)[C@@]1(C)CC[C@H](O)[C@@](C)(C(=O)[O-])[C@@H]1CC3
- NADP(+) [NADP(3−)]: CHEBI:58349; formula C21H25N7O17P3, charge -3; SMILES NC(=O)c1ccc[n+]([C@@H]2O[C@H](COP(=O)([O-])OP(=O)([O-])OC[C@H]3O[C@@H](n4cnc5c(N)ncnc54)[C@H](OP(=O)([O-])[O-])[C@@H]3O)[C@@H](O)[C@H]2O)c1
- 4alpha-methyl-5alpha-cholest-8-en-3-one [4α-methyl-5α-cholest-8-en-3-one]: CHEBI:87050; formula C28H46O, charge 0; SMILES CC(C)CCC[C@@H](C)[C@H]1CC[C@H]2C3=C(CC[C@]12C)[C@@]1(C)CCC(=O)[C@@H](C)[C@@H]1CC3
- CO2 [carbon dioxide]: CHEBI:16526; formula CO2, charge 0; SMILES O=C=O
- NADPH [NADPH(4−)]: CHEBI:57783; formula C21H26N7O17P3, charge -4; SMILES NC(=O)C1=CN([C@@H]2O[C@H](COP(=O)([O-])OP(=O)([O-])OC[C@H]3O[C@@H](n4cnc5c(N)ncnc54)[C@H](OP(=O)([O-])[O-])[C@@H]3O)[C@@H](O)[C@H]2O)C=CC1
Reaction SMILES (left to right): [H][C@@]12CC/C3=C(/CC[C@@]4(C)[C@@]3([H])CC[C@]4([H])[C@H](C)CCCC(C)C)[C@@]1(C)CC[C@H](O)[C@@]2(C)C(=O)[O-].NC(=O)C1=CC=C[N+]([C@@H]2O[C@H](COP(=O)([O-])OP(=O)([O-])OC[C@H]3O[C@@H](N4C=NC5=C4N=CN=C5N)[C@H](OP(=O)([O-])[O-])[C@@H]3O)[C@@H](O)[C@H]2O)=C1>>[H][C@@]12CC[C@]([H])([C@H](C)CCCC(C)C)[C@@]1(C)CC/C1=C\2CC[C@@]2([H])[C@H](C)C(=O)CC[C@]12C.O=C=O.NC(=O)C1=CN([C@@H]2O[C@H](COP(=O)([O-])OP(=O)([O-])OC[C@H]3O[C@@H](N4C=NC5=C4N=CN=C5N)[C@H](OP(=O)([O-])[O-])[C@@H]3O)[C@@H](O)[C@H]2O)C=CC1
Status: approved, chemically balanced.
Cross-references: Reactome R-HSA-9945822.1

Enzymes curated in Swiss-Prot (4 proteins, 4 organisms):
- Mus musculus (Mouse): Nsdhl, Sterol-4-alpha-carboxylate 3-dehydrogenase, decarboxylating (Q9R1J0; physiological direction left-to-right; experimental; PMID:10369263, PMID:14567972)
- Bos taurus (Bovine): NSDHL, Sterol-4-alpha-carboxylate 3-dehydrogenase, decarboxylating (Q3ZBE9; physiological direction left-to-right; by similarity)
- Homo sapiens (Human): NSDHL, Sterol-4-alpha-carboxylate 3-dehydrogenase, decarboxylating (Q15738; physiological direction left-to-right; by similarity)
- Rattus norvegicus (Rat): Nsdhl, Sterol-4-alpha-carboxylate 3-dehydrogenase, decarboxylating (Q5PPL3; physiological direction left-to-right; by similarity)

Literature: PMID:10369263
